A drug

Properties:
* Formula: C6484H10022N1714O2040S44
* Exact mass: 145946.0883
* Mol weight: 146036.15
* Type: Peptide Monoclonal antibody
* Sequence: (Heavy chain) QVQLVQSGAE VKKPGSSVKV SCKASGGRFT NYAILWVRQA PGQGLQWLGG IIPIFDETDH AQDFQDRLTI TVDESMTTAY MELSSLRPED TAIYYCATGS NSYYGLYWGQ GTLVTVSSAS TKGPSVFPLA PSSKSTSGGT AALGCLVKDY FPEPVTVSWN SGALTSGVHT FPAVLQSSGL YSLSSVVTVP SSSLGTQTYI CNVNHKPSNT KVDKRVEPKS CDKTHTCPPC PAPELLGGPS VFLFPPKPKD TLMISRTPEV TCVVVDVSHE DPEVKFNWYV DGVEVHNAKT KPREEQYNST YRVVSVLTVL HQDWLNGKEY KCKVSNKALP APIEKTISKA KGQPREPQVY TLPPSREEMT KNQVSLTCLV KGFYPSDIAV EWESNGQPEN NYKTTPPVLD SDGSFFLYSK LTVDKSRWQQ GNVFSCSVMH EALHNHYTQK SLSLSPGK (Light chain) DIVMTQSPDS LAVSLGERAT INCKSSQSVL YSSNNKNYLA WYQQKPGQPP KLLIYWASTR ESGVPDRFSG SGSGTDFTLT ISSLQAEDVA VYYCQQYYSS PPTFGGGTKV EIKRTVAAPS VFIFPPSDEQ LKSGTASVVC LLNNFYPREA KVQWKVDNAL QSGNSQESVT EQDSKDSTYS LSSTLTLSKA DYEKHKVYAC EVTHQGLSSP VTKSFNRGEC (Disulfide bridge: H22-H96, H145-H201, H221-L220, H227-H'227, H230-H'230, H262-H322, H368-H426, H'22-H'96, H'145-H'201, H'221-L'220, H'262-H'322, H'368-H'426, L23-L94, L140-L200, L'23-L'94, L'140-L'200)

Efficacy:
* Anti-inflammatory disease, Anti-IL1A antibody

Targets:
* IL1A

Pathways of the targets:
* MAPK signaling pathway (hsa04010)
* Cytokine-cytokine receptor interaction (hsa04060)

The drug described above: Lunlekitug (USAN)
KEGG drug D12851

Classification:
* Target-based classification of drugs > Signaling molecules and receptors > Cytokines > Interleukins > IL1A

Comment:
* Treatment of cardiovascular and inflammatory diseases

Cross-references:
* CAS: 2640257-30-1
* PubChem: 497621264
